Organism: Mus musculus

Ligands in cell-cell communication lists:
1. Fasl: listed by Ding 2016

Receptor: Kalrn
Protein name: Kalirin